4-Hydroxybenzoate (cpd00136) in ModelSEED biochemistry

formula C7H5O3, charge -1, mass 137.0; SMILES O=C([O-])c1ccc(O)cc1; InChIKey FJKROLUGYXJWQN-UHFFFAOYSA-M

Synonyms: 4-Hydroxybenzoic Acid; 4-Hydroxybenzoic acid; 4-hydroxybenzoic acid; 4-hydroxybenzoic acid, ion(1-); p-hydroxybenzoate; Hydroxybenzenecarboxylic acid; Hydroxybenzoic acid

KEGG C00156; MetaCyc 4-hydroxybenzoate; ChEBI 17879; BiGG 4hbz

Formed in:
- H2O + NAD + p-Hydroxybenzaldehyde => NADH + 2 H+ + 4-Hydroxybenzoate (rxn00957, EC 1.2.1.28, 1.2.1.64)
- H2O + NADP + p-Hydroxybenzaldehyde => NADPH + 2 H+ + 4-Hydroxybenzoate (rxn00958, EC 1.2.1.7)
- NADPH + O2 + H+ + Benzoate => H2O + NADP + 4-Hydroxybenzoate (rxn00959, EC 1.14.13.12)
- H2O + 4-Hydroxybenzoyl-CoA => CoA + H+ + 4-Hydroxybenzoate (rxn00965, EC 3.1.2.23)
- Chorismate => Pyruvate + 4-Hydroxybenzoate (rxn00966, EC 4.1.3.40)
- O2 + Resacetophenone => Formate + 2 H+ + 4-Hydroxybenzoate (rxn00968, EC 1.13.11.41)
- 2 H2O + NAD + 4-Coumarate => NADH + Acetate + 2 H+ + 4-Hydroxybenzoate (rxn00970)
- H2O + CO2 + Phenylphosphate <=> Phosphate + H+ + 4-Hydroxybenzoate (rxn03882, EC 6.4.1.-)
- O2 + 2,3-Bis(4-hydroxyphenyl)-1,2-propanediol => 3 H+ + 4-Hydroxybenzoate + Resacetophenone (rxn04698, EC 1.13.-.-)
- O2 + 4-Anisic acid + AH2 <=> H2O + Formaldehyde + 4-Hydroxybenzoate + A (rxn05960, EC 1.14.99.15)
- H2O + 4-Chlorobenzoate <=> H+ + Cl- + 4-Hydroxybenzoate (rxn05961, EC 3.8.1.6)
- 4-Hydroxybenzoate [inside] <=> 4-Hydroxybenzoate [outside] (rxn09792)
- H+ [outside] + 4-Hydroxybenzoate [third compartment] <=> H+ [inside] + 4-Hydroxybenzoate [inside] (rxn12433)
- H+ [outside] + 4-Hydroxybenzoate [outside] <=> H+ [inside] + 4-Hydroxybenzoate [inside] (rxn12549)
- H2O + 4-hydroxybenoyl-CoA <=> CoA + H+ + 4-Hydroxybenzoate (rxn13208)
- H2O + 4-Hydroxyphenyl-4-hydroxybenzoate => H+ + 4-Hydroxybenzoate + Quinol (rxn15970, EC 3.1.1.-)
- O2 + 4-Anisic acid + Donor-H2 <=> H2O + Formaldehyde + 4-Hydroxybenzoate + Acceptor (rxn17130, EC 1.14.99.15)
- H2O + p-Hydroxybenzaldehyde + NAD-P-OR-NOP <=> 2 H+ + 4-Hydroxybenzoate + NADH-P-OR-NOP (rxn23643, EC 1.2.1.-)
- H+ [outside] + 4-Hydroxybenzoate [inside] <=> H+ [inside] + 4-Hydroxybenzoate [outside] (rxn29120)
- O2 + 2,3-Bis(4-hydroxyphenyl)-1,2-propanediol => 3 H+ + 4-Hydroxybenzoate + 4-Hydroxyphenacyl alcohol (rxn34319)
- O2 + 4-Hydroxyphenacyl alcohol => Formate + 2 H+ + 4-Hydroxybenzoate (rxn39287, EC 1.13.11.41)
- 2,3-Bis(4-hydroxyphenyl)-1,2-propanediol => 4-Hydroxybenzoate + 4-Hydroxyphenacyl alcohol (rxn39779)
- Cyanidin 3-O-glucoside + 1-O-4-hydroxybenzoyl-beta-D-glucose <=> H+ + 4-Hydroxybenzoate + Cyanidin 3,7-di-O-beta-D-glucoside (rxn41110, EC 2.4.1.300)
- delphinidin 3-rhamnoglucoside + 1-O-4-hydroxybenzoyl-beta-D-glucose <=> H+ + 4-Hydroxybenzoate + bisdeacylplatyconin (rxn44198)
- 1-O-4-hydroxybenzoyl-beta-D-glucose + cyanidin 3-O-glucoside-7-O-(6-O-(p-hydroxybenzoyl)-glucoside) <=> 4-Hydroxybenzoate + cyanidin 3-O-glucoside-7-O-(6-O-(4-O-(glucosyl)-oxybenzoyl)-glucoside) (rxn44477)
- 1-O-4-hydroxybenzoyl-beta-D-glucose + delphinidin 3-O-rutinoside-7-O-(6-O-(p-hydroxybenzoyl)-glucoside) <=> 4-Hydroxybenzoate + delphinidin 3-O-rutinoside-7-O-(6-O-(4-O-(glucosyl)-oxybenzoyl)-glucoside) (rxn45014)
- O2 + Benzoate + Reduced flavin <=> H2O + H+ + 4-Hydroxybenzoate + Flavin (rxn45973, EC 1.14.14.92)
- H2O + O2 + 4,4'-Dihydroxy-alpha-methylstilbene => H+ + 4-Hydroxybenzoate + S-1-(4-hydroxyphenyl)-ethanol (rxn46742)
- H2O + 4-hydroxybenzoate 1-phenylethylidene <=> H+ + 4-Hydroxybenzoate + acetophenone hydrazone (rxn48002)
- O2 + Benzoate + reduced [NADPH--hemoprotein reductase] <=> H2O + H+ + 4-Hydroxybenzoate + oxidized [NADPH--hemoprotein reductase] (rxn49181)
- O2 + 2 H+ + 4-Anisic acid + Donor-H2 <=> H2O + Formaldehyde + 4-Hydroxybenzoate + Sulfur-Acceptors (rxn49214)
- H+ + 4-Anisic acid + a [Co(I) methoxylated-aromatic-compound-specific corrinoid protein] <=> 4-Hydroxybenzoate + a [methyl-Co(III) methoxylated-aromatic-compound-specific corrinoid protein] (rxn57831)
Consumed in:
- H+ + 4-Hydroxybenzoate => CO2 + Phenol (rxn00921, EC 4.1.1.61)
- NADH + O2 + H+ + 4-Hydroxybenzoate => H2O + NAD + Protocatechuate (rxn00960, EC 1.14.13.33)
- NADH + O2 + 2 H+ + 4-Hydroxybenzoate => H2O + NAD + CO2 + Quinol (rxn00961, EC 1.14.13.64)
- NADPH + O2 + H+ + 4-Hydroxybenzoate => H2O + NADP + Protocatechuate (rxn00962, EC 1.14.13.2, 1.14.13.33)
- NADPH + O2 + 2 H+ + 4-Hydroxybenzoate => H2O + NADP + CO2 + Quinol (rxn00963, EC 1.14.13.64)
- ATP + CoA + 4-Hydroxybenzoate <=> PPi + AMP + 4-Hydroxybenzoyl-CoA (rxn00964, EC 6.2.1.27)
- UDP-glucose + 4-Hydroxybenzoate => UDP + H+ + 4-(beta-D-Glucosyloxy)benzoate (rxn00967, EC 2.4.1.194)
- H+ + 4-Hydroxybenzoate => H2O + 4-Chlorobenzoate (rxn00969, EC 3.8.1.6)
- 4-Hydroxybenzoate + Farnesylfarnesylgeraniol => PPi + 3-Octaprenyl-4-hydroxybenzoate (rxn03893, EC 2.5.1.-, 2.5.1.39)
- 4-Hydroxybenzoate + all-trans-Hexaprenyl diphosphate => PPi + 3-Hexaprenyl-4-hydroxybenzoate (rxn03894, EC 2.5.1.-, 2.5.1.39)
- 4-Hydroxybenzoate + Solanesyl diphosphate => PPi + Nonaprenyl-4-hydroxybenzoate (rxn05034, EC 2.5.1.39)
- H2O + 4-Hydroxybenzoate + A <=> O2 + p-Hydroxybenzaldehyde + AH2 (rxn05959, EC 1.14.99.-)
- 4-Hydroxybenzoate [outside] + Polyprenyl diphosphate [inside] <=> PPi [inside] + H+ [inside] + 4-Hydroxy-3-polyprenylbenzoate [outside] (rxn06833, EC 2.5.1.39)
- 4-Hydroxybenzoate + Farnesylfarnesylgeraniol <=> PPi + 3-Octaprenyl-4-hydroxybenzoate (5 repeating units) (rxn09574, EC 2.5.1.39)
- ATP + 4-Hydroxybenzoate + ACP <=> PPi + AMP + H+ + 4-hydroxybenzoyl ACP (rxn10752)
- 4-Hydroxybenzoate + Polyprenyl diphosphate <=> PPi + H+ + 4-Hydroxy-3-polyprenylbenzoate (rxn11643, EC 2.5.1.-, 2.5.1.39)
- D-Glucose + 4-Hydroxybenzoate => H2O + 4-(beta-D-Glucosyloxy)benzoate (rxn15907, EC 3.2.1.-)
- 4-Hydroxybenzoate + beta-D-Glucose => H2O + 4-(beta-D-Glucosyloxy)benzoate (rxn15908, EC 3.2.1.-)
- 4-Hydroxybenzoate + alpha-D-Glucose => H2O + 4-(beta-D-Glucosyloxy)benzoate (rxn15909, EC 3.2.1.-)
- 4-Hydroxybenzoate + Geranyldiphosphate => PPi + Geranyl-hydroxybenzoate (rxn15910, EC 2.5.1.93)
- O2 + H+ + 4-Hydroxybenzoate + NADH-P-OR-NOP <=> H2O + Protocatechuate + NAD-P-OR-NOP (rxn17079, EC 1.14.13.33)
- O2 + 2 H+ + 4-Hydroxybenzoate + NADH-P-OR-NOP <=> H2O + CO2 + Quinol + NAD-P-OR-NOP (rxn17091, EC 1.14.13.64)
- 4-Hydroxybenzoate + UDP-GLUCOSE => UDP + H+ + 4-(beta-D-Glucosyloxy)benzoate (rxn17553, EC 2.4.1.194)
- ATP + L-Glutamate + 4-Hydroxybenzoate <=> PPi + AMP + H+ + 4HBA-Glu (rxn21194, EC 6.3.-.-)
- 4-Hydroxybenzoate + Polyisoprenyl-Diphosphates <=> PPi + H+ + 4-Hydroxy-3-polyprenylbenzoates (rxn21732, EC 2.5.1.39)
- 4-Hydroxybenzoate + all-trans-Heptaprenyl diphosphate => PPi + 3-heptaprenyl-4-hydroxybenzoate (rxn21733, EC 2.5.1.39)
- 4-Hydroxybenzoate + all-trans-Decaprenyl diphosphate => PPi + 3-decaprenyl-4-hydroxybenzoate (rxn21734, EC 2.5.1.39)
- H+ + 4-Hydroxybenzoate + Solanesyl diphosphate <=> PPi + 3-nonaprenyl-4-hydroxybenzoate (rxn28907, EC 2.5.1.-)
- 2 NADPH + 2 O2 + 5 H+ + 4-Hydroxybenzoate + 2 HBr => 4 H2O + 2 NADP + CO2 + 2,4-Dibromophenol (rxn41625)
- H+ + PRPP + 4-Hydroxybenzoate => CO2 + PPi + 4-(beta-D-ribofuranosyl)hydroxybenzene 5'-phosphate (rxn42137, EC 2.4.2.54)
- ATP + H+ + 4-Hydroxybenzoate <=> PPi + 4-hydroxybenzoyl-adenylate (rxn44073)
- NADPH + O2 + 2 H+ + 4-Hydroxybenzoate + HBr => 2 H2O + NADP + 3-bromo-4-hydroxybenzoate (rxn47165)
- ATP + 4-Hydroxybenzoate + ACP <=> PPi + AMP + 4-Hydroxybenzoyl-pks15 (rxn47226, EC 6.2.1.50)
- S-Adenosyl-L-methionine + 4-Hydroxybenzoate <=> S-Adenosyl-homocysteine + 4-hydroxybenzoate methyl ester (rxn47363, EC 2.1.1.M17)
- 4-Hydroxybenzoate + an all-trans-polyprenyl diphosphate <=> PPi + a 4-hydroxy-3-all-trans-polyprenylbenzoate (rxn51929)
- ATP + 4-Hydroxybenzoate + holo-[4-hydroxyphenylalkanoate synthase] <=> PPi + AMP + 4-hydroxyphenyl-[4-hydroxyphenylalkanoate synthase] (rxn53746)
- ATP + NADPH + H+ + 4-Hydroxybenzoate <=> NADP + PPi + AMP + p-Hydroxybenzaldehyde (rxn56621)